Reaction: Acetyl-CoA + 6-Fluorotryptamine <-> Coenzyme A + N-Acetyl-6-Fluorotryptamine (SABIO-RK)

Ovis aries: aralkylamine N-acetyltransferase (EC 2.3.1.87), AANAT (Q29495). Source: Arylamine N-acetyltransferase and arylalkylamine N-acetyltransferase in the mammalian pineal gland (PMID 6469990).
  6-Fluorotryptamine + Acetyl-CoA => Coenzyme A + N-Acetyl-6-Fluorotryptamine; tissue pineal gland; pH 6.8, 37 °C; concentration(Acetyl-CoA) 0.001 M, Vmax 8.167e-09 ± 6.367e-10 mol s^-1 g^-1, Km(6-Fluorotryptamine) 5.7e-05 ± 2.7e-05 M
Rattus norvegicus: aralkylamine N-acetyltransferase (EC 2.3.1.87), Aanat (Q64666). Source: Arylamine N-acetyltransferase and arylalkylamine N-acetyltransferase in the mammalian pineal gland (PMID 6469990).
  Acetyl-CoA + 6-Fluorotryptamine => N-Acetyl-6-Fluorotryptamine + Coenzyme A; tissue pineal gland; pH 6.8, 37 °C; concentration(Acetyl-CoA) 0.001 M, Vmax 1.667e-08 ± 9.5e-10 mol s^-1 g^-1, Km(6-Fluorotryptamine) 0.0034 ± 0.000306 M